MNXR121035: reaction in the MetaNetX namespace

Reaction: formaldehyde (MNXM1364673) + tert-butanol (MNXM22008) = tert-butoxymethanol (MNXM163585)
Mass and charge balanced.
Compounds:
- formaldehyde (MNXM1364673; chebi:16842), CH2O, charge 0, SMILES [H]C([H])=O
- tert-butanol (MNXM22008; chebi:45895), C4H10O, charge 0, SMILES CC(C)(C)O
- tert-butoxymethanol (MNXM163585; metacycM:CPD-19043), C5H12O2, charge 0, SMILES CC(C)(C)OCO

The same reaction in each source database:
- MetaCyc RXN-17611: tert-butoxymethanol => tert-butyl alcohol + formaldehyde
- MetaCyc RXN-17614: tert-butoxymethanol = tert-butyl alcohol + formaldehyde
- ModelSEED rxn42074: tert-butoxymethanol = Formaldehyde + 2-methyl-2-propanol
